The Chemokine, CXCL16 (CXCL16) Family (TC 9.B.173)

Transporter Classification Database family. Class 9: Incompletely Characterized Transport Systems; subclass 9.B: Putative transport proteins.

In atherosclerosis, chemokine-mediated leukocyte accumulation in arterial walls is thought to provide an important mechanism of pathogenesis. However, the chemokine, CXCL16, also known as the scavenger receptor for phosphatidylserine and oxidized low density lipoprotein, is highly expressed in mouse and human atherosclerotic lesions, yet appears to be atheroprotective. Barlic et al. 2009 showed that atherogenic lipids up-regulated CXCL16 in primary human monocyte-derived macrophages while the same lipids down-regulated the CXCL16-targeted protease ADAM10, resulting in preferential expression of CXCL16 as the transmembrane form, not the shed form. Although transmembrane CXCL16 is known to mediate cell-cell adhesion by binding its receptor CXCR6, and atherogenic lipids are known to stimulate macrophage adhesion to coronary artery smooth muscle cells, heterotypic adhesion of these cell types occurred in a CXCL16-independent manner. In macrophages, CXCL16 promoted internalization of both oxidized low density lipoprotein and high density lipoprotein, as well as release of cholesterol. Moreover, CXCL16 deficiency in macrophages interfered with oxidized low density lipoprotein-induced up-regulation of atheroprotective genes: adenosine triphosphate-binding cassette transporter A1 and G1 as well as apolipoprotein E. These findings support the hypothesis that CXCL16 mediates atheroprotection through its scavenger role in macrophages and not by cell-cell adhesion (Barlic et al. 2009).